Relations of Homo sapiens CNTN2 in Comparative Toxicogenomics Database, through Pathway Commons
Gene-to-gene relations here were derived automatically, often by joining two papers through a shared chemical. They need not mean that one gene acts on the other.

CNTN2 has its expression controlled by NOG [PMID 27188386].
CNTN2 is affected by 2,2',4,4'-Tetrabromodiphenyl ether [PMID 31326446]; 3,3',5,5'-tetrabromobisphenol A [PMID 31326446]; 5-aza-2'-deoxycytidine [PMID 18791715]; Licochalcone B [PMID 33647349]; Tetrachlorobisphenol A [PMID 31326446]; acrylamide [PMID 32763439]; aristolochic acid A [PMID 33212167]; benzo[a]pyrene [PMID 27901495]; bis(2-ethylhexyl) phthalate [PMID 31163220]; copper(II) sulfate [PMID 19549813]; decabromodiphenyl ether [PMID 31326446]; dorsomorphin [PMID 27188386]; folic acid [PMID 21867686]; lead(0) [PMID 28903495]; mercury dibromide [PMID 26272509, 27188386]; methylmercury chloride [PMID 28001369]; p-chloromercuribenzoic acid [PMID 26272509, 27188386]; panobinostat [PMID 26272509, 27188386]; phenylmercury acetate [PMID 26272509, 27188386]; trichostatin A [PMID 24935251, 26272509, 27188386]; triclosan [PMID 30510588]; valproic acid [PMID 23179753, 24383497, 24935251, 25979313, 26272509, 27188386 and 2 more].